Organism: Homo sapiens
Cofactors: Heme
EC: 1.14.13.100

Reactions catalysed
25-Hydroxycholesterol + NADPH + Oxygen => 7-a,25-Dihydroxycholesterol + NADP + Water
Cholesterol + 3 NADPH + 3 Oxygen => 27-Hydroxycholesterol + 3 NADP + 4 Water
27-Hydroxycholesterol + NADPH + Oxygen => 7-a,27-Dihydroxycholesterol + NADP + Water
3 β-Hydroxy-5-cholestenoate + NADPH + Oxygen => 3β,7α-Dihydroxy-5-cholestenoate + NADP + Water

Enzyme or complex: 25-hydroxycholesterol 7-alpha-hydroxylase (CYP7B1, UniProt O75881)